Pathway figure: BBR-induced PAI-1 cell signaling pathway in HCC cells
Paper: Up-Regulation of PAI-1 and Down-Regulation of uPA Are Involved in Suppression of Invasiveness and Motility of Hepatocellular Carcinoma Cells by a Natural Compound Berberine. Xuanbin Wang, et al. Int J Mol Sci. 2016 Apr;17(4):577. PMC4849033, F8

Caption: Schematic diagram of BBR-induced PAI-1 cell signaling pathway in HCC cells.
